CD19: pathway-derived functional interactions
Reactome functional interaction network. Organism: Homo sapiens.

- CD19 acts on [activation] AKT1.
- CD19 acts on and is acted on by [activation] VAV2.
- CD19 is acted on by [activation, same complex, same reaction, shared input] LYN.
- CD19 is acted on by [activation, same reaction] CD79A, CD79B, SYK.
- CD19 is acted on by [activation] IL1RAP, IL1RL1, IL33, IRAK1, IRAK4, MYD88, TRAF6.
- CD19 is acted on by [expression control] EGR1, IRF4, KCNH2, NFKB1, PAX5, PRDM1, SP1.
- CD19 is functionally linked, without direction, to [same complex, shared input] C3, CR2, GRB2, PIK3CA, PIK3CB, PIK3CD, PIK3CG, PIK3R1.
- CD19 is functionally linked, without direction, to [same complex] CD21, CD81, IFITM1, VAV1.
- CD19 is functionally linked, without direction, to [same reaction] BLNK.